SPATA1 (Homo sapiens): relations recorded in Comparative Toxicogenomics Database

SPATA1 is affected by aflatoxin B1 [PMID 27153756]; doxorubicin [PMID 29803840]; maleic acid [PMID 28392987]; sodium arsenite [PMID 34032870]; tris(2-butoxyethyl) phosphate [PMID 29024780]; urethane [PMID 28818685].